# tasimelteon
Type: synthetic organic, approved drug

Targets:
1. MT1 receptor [MTNR1A] (agonist, full agonist, non-selective; pKi 9.5; human; PMID 19054552)
2. MT2 receptor [MTNR1B] (agonist, full agonist, non-selective; pKi 10.2; human; PMID 19054552)